SMOX (Homo sapiens): relations recorded in Comparative Toxicogenomics Database
Pathway Commons computed the links between genes from records about chemicals. Many just mean that two genes share a chemical or a treatment in the cited papers.

SMOX changes the state of ADRB1 [PMID 20885010, 23707493]; ADRB2 [PMID 20885010, 23707493]; ALB [PMID 23707493, 32530271]; ALDH1A1 [PMID 22339434, 23707493]; ALDH2 [PMID 22339434, 23707493]; APOE [PMID 17580963, 23707493]; APP [PMID 16081039, 23707493]; BID [PMID 17222828, 18951912, 23707493]; CASP1 [PMID 23707493, 30205151]; CASP3 [PMID 15843039, 17196791, 17320762, 19596284, 21256123, 23707493 and 7 more]; CASP8 [PMID 17222828, 17320762, 23707493, 27238871]; CASP9 [PMID 15843039, 23707493, 29902662, 29964147]; CSF2 [PMID 17491020, 23707493, 30204913]; CXCL8 [PMID 11504702, 19464576, 23707493, 28947239, 30204913]; FASLG [PMID 23707493, 27238871]; GAPDH [PMID 22084934, 23707493]; GSTP1 [PMID 9463521, 23707493]; HDAC2 [PMID 23707493, 26481333]; IFNG [PMID 17491020, 23707493, 30204913]; IL10 [PMID 17491020, 23707493]; IL18 [PMID 23707493]; IL1B [PMID 19464576, 23707493, 30204913, 31639409]; IL2 [PMID 17491020, 23707493]; IL6 [PMID 23707493, 30204913]; JUN [PMID 11849044, 23707493].
SMOX changes the state of MMP1 [PMID 21742783, 23707493]; MMP10 [PMID 23707493, 30204913]; MMP12 [PMID 23707493, 30204913]; MMP13 [PMID 23707493, 30204913]; MMP14 [PMID 19661247, 23707493]; MMP2 [PMID 15531749, 23707493]; MMP7 [PMID 23707493, 30204913]; MMP9 [PMID 15531749, 18006877, 23707493, 28947239]; MUC5AC [PMID 23707493, 30204913]; NFKB1 [PMID 17491020, 23707493]; PARP1 [PMID 17320762, 19596284, 23707493, 29964147, 31639409]; PTK2 [PMID 11504702, 11803030, 15843039, 16267686, 16337876, 17196791 and 6 more]; RELA [PMID 23707493, 27238871]; SNCA [PMID 17690948, 23707493]; TNF [PMID 17491020, 19464576, 20359552, 23707493, 30204913]; TP53 [PMID 12807757, 16753831, 17030796, 23707493]; XBP1 [PMID 18951912, 23707493].
SMOX controls consumption of spermine [PMID 23707493].
SMOX controls production of acrolein [PMID 23707493]; spermidine [PMID 23707493].
SMOX has its expression controlled by ESR2 [PMID 14699072]; TGFB1 [PMID 30165855].
SMOX is affected by (-)-epigallocatechin 3-gallate [PMID 22079256]; 17beta-estradiol [PMID 14699072, 23019147, 26865669, 30165855, 31614463, 32145629]; 2,2',5,5'-tetrachlorobiphenyl [PMID 23829299, 36804509]; 2,3,7,8-tetrachlorodibenzodioxine [PMID 12377990, 33387578]; 2-palmitoylglycerol [PMID 37199045]; 5-fluorouracil [PMID 17987291]; 8-Br-cAMP [PMID 20147733]; Aflatoxin B2 alpha [PMID 30157460]; Copper [PMID 24690739]; Didecyldimethylammonium [PMID 32763356]; Lactic Acid [PMID 30851411]; N(alpha)-methyl-L-tryptophan [PMID 31054353]; Selenium [PMID 19244175]; Silver [PMID 26014281, 27131904]; Vitamin E [PMID 19244175]; Zinc deficiency [PMID 18593933]; acetaldehyde [PMID 23707493]; aflatoxin B1 [PMID 21641981, 22100608]; all-trans-retinoic acid [PMID 15498508, 16054129]; alpha phellandrene [PMID 25075043]; amiodarone [PMID 19774075]; aristolochic acid A [PMID 33212167]; atrazine [PMID 22378314]; azathioprine [PMID 22623647]; benzo[a]pyrene [PMID 19770486, 20106945, 21632981, 22316170, 26238291, 27901495 and 1 more].
SMOX is affected by bisphenol A [PMID 25181051, 29275510, 30816183, 30903817, 32145629]; caffeine [PMID 11793227]; calcitriol [PMID 21592394]; cisplatin [PMID 15464296, 15471895, 24280081, 27594783]; clomiphene [PMID 26865669]; copper(II) sulfate [PMID 19549813]; crocidolite asbestos [PMID 18687144, 24160326]; cyclosporin A [PMID 20106945, 25562108]; deoxynivalenol [PMID 26763390, 35307453]; dexamethasone [PMID 25047013]; diethylstilbestrol [PMID 26865669]; disodium selenite [PMID 18175754]; disulfiram [PMID 24690739]; doxorubicin [PMID 29803840]; estrone [PMID 26865669]; fulvestrant [PMID 26865669]; genistein [PMID 23019147, 26865669]; hexestrol [PMID 26865669]; lead(0) [PMID 28903495]; medroxyprogesterone acetate [PMID 20843944]; menadione [PMID 20044591]; mestranol [PMID 26865669]; methylisothiazolinone [PMID 31629900]; nickel atom [PMID 23195993]; niclosamide [PMID 36318118].
SMOX is affected by oxaliplatin [PMID 17987291]; paracetamol [PMID 11793227, 22230336, 33387578]; perfluorononanoic acid [PMID 32588087]; phenobarbital [PMID 19159669]; poly(ethylene glycol) [PMID 24888373]; potassium chromate [PMID 22079256]; quercetin [PMID 21632981]; silicon dioxide [PMID 25895662]; sulforaphane [PMID 31838189]; sunitinib [PMID 31533062]; tamibarotene [PMID 15498508]; temozolomide [PMID 31758290]; tert-butyl hydroperoxide [PMID 15336504]; testosterone [PMID 20403060, 21592394]; thimerosal [PMID 27188386]; thioacetamide [PMID 11793227, 34492290]; trichostatin A [PMID 15901671, 28542535]; urethane [PMID 28818685]; valproic acid [PMID 29154799]; zoledronic acid [PMID 24714768].